# Dfd (Deformed)

Organism: Drosophila melanogaster
Source: DroID transcription factor to gene interactions

Targets from REDfly-18-JAN-11 (3):
- Dfd (Deformed)
- jing (jing)
- rpr (reaper)
